Text mining of the figure suggests these Homo sapiens genes: ACACA, LIPE, GYS2, SHC4, GRB2, PRKAR1A, FASN, RETN, APOD, HGFAC, SERPINA1, APOH

Caption: a Hierarchical clustering analysis of all differentially expressed proteins (DEPs) (812 proteins at p ≤ 0.05 with ≥ 2 unique peptides). b Insulin signalling pathway significantly over-represented in DEPs between good and poor outcome groups (Fisher exact p = 0.015) using KEGG Pathway analysis with DAVID. Tabulation of gene names of the observed differentially expressed proteins constituent to the pathway presented. c MetaCore showed that glycolysis/gluconeogenesis was a significantly enriched process in the DEPs between good and poor outcome groups (FDR corrected p = 0.011). d Network analysis of differentially expressed proteins using Ingenuity Pathway Analysis showed participation of resistin in the small molecule biochemistry network (score = 23; focus molecules = 20)
Paper: Increased circulating resistin levels in early-onset breast cancer patients of normal body mass index correlate with lymph node negative involvement and longer disease free survival: a multi-center POSH cohort serum proteomics study. Bashar Zeidan, et al. Breast Cancer Res. 2018;20:19. PMC5863447, F2
Pathway figure: Hierarchical clustering analysis of all differentially expressed proteins (DEPs) (812 proteins at p ≤ 0.05 with ≥ 2 unique peptides)
